Gnb5-Rgs7bp-Rgs9 complex
Organism: Mus musculus
Source: CORUM 5.0

Subunits:
1. Gnb5
2. Rgs7bp
3. Rgs9